Pathway: phosphatidylglycerol biosynthesis
Organism: Yersinia pestis

Class: Phospholipid metabolism

Sub-pathway: phosphatidylglycerol from CDP-diacylglycerol
Step 1 of 2: CDP-diacylglycerol--glycerol-3-phosphate 3-phosphatidyltransferase, gene pgsA (YPO1867), UniProt Q8ZF51, EC 2.7.8.5
  a CDP-1,2-diacyl-sn-glycerol + sn-glycerol 3-phosphate = a 1,2-diacyl-sn-glycero-3-phospho-(1'-sn-glycero-3'-phosphate) + CMP + H(+) [RHEA:12593]
  Location: Cell inner membrane; Multi-pass membrane protein
  Evidence for the pathway: by sequence model
